GNG4 (guanine nucleotide binding protein (G protein), gamma 4)
Signalling relations curated in SPIKE. Organism: Homo sapiens.

Member of: G-gamma proteins (family)